EC 6.3.4.4: adenylosuccinate synthase (BRENDA) (part 4 of 5)
Reaction: GTP + IMP + L-aspartate = GDP + phosphate + N6-(1,2-dicarboxyethyl)-AMP

kcat/KM:
- 107 mM-1 s-1 for GTP (pH 7.7, 30°C); Bacillus subtilis [Nomura 2014]
- 108 mM-1 s-1 for GTP (isoform AdSS1, pH 7.7, 30°C); Oryza sativa [Nomura 2014]
- 21 mM-1 s-1 for GTP (pH 7.7, 30°C); Escherichia coli [Nomura 2014]
- 60 mM-1 s-1 for GTP (isoform AdSS2, pH 7.7, 30°C); Oryza sativa [Nomura 2014]

Specific activity:
- 0.00207 µmol/min/mg (enzyme from guaBDELTACBS mutant crude extract); Escherichia coli [Pimkin 2008]
- 0.00493 µmol/min/mg (enzyme from wild type crude extract); Escherichia coli [Pimkin 2008]
- 0.00641 µmol/min/mg; Homo sapiens [Van der Weyden 1974]
- 1.388 µmol/min/mg; Dictyostelium discoideum [Jahngen 1984]
- 1.731 µmol/min/mg; Escherichia coli [Bass 1987]
- 1144 µmol/min/mg; Plasmodium falciparum [Jayalakshmi 2002]
- 2.36 µmol/min/mg; Rattus norvegicus [Matsuda 1980]
- 3.84 µmol/min/mg; Zea mays [Walters 1997]
- 560 µmol/min/mg (crude cell extract, presence of 1 M KCl, pH 7.5, temperature not specified in the publication); Halobacterium salinarum [Stuer-Lauridsen 1998]
- 720 µmol/min/mg (crude cell extract, presence of 1 M KCl, pH 7.5, temperature not specified in the publication); Haloferax volcanii [Stuer-Lauridsen 1998]

Function:
- malfunction (ADSS1 inactivation as a somatic alteration causing lung carcinogenesis); Mus musculus [Miller 2009]
- metabolism (comparison of growth characteristics including intracellular protein levels, RNA content, and nucleotide pool sizes between the extreme halophile Halobacterium halobium and the moderate halophile Haloferax volcanii. The differences in the metabolism of purine bases and nucleosides and the sensitivity to purine analogs between the two halobacteria are reflected in differences in purine enzyme levels); Halobacterium salinarum, Haloferax volcanii [Stuer-Lauridsen 1998]
- physiological function (genetic variation of inosine triphosphatase causing an accumulation of inosine triphosphate protects patients against ribavirin-induced anemia during treatment for chronic hepatitis C infection. ITP can be used for ATP biosynthesis via adenylosuccinate synthase in place of guanosine triphosphate. With ribavirin challenge, erythrocyte ATP reduction is more severe in the wild-type inosine triphosphatase ITPA genotype than in the hemolysis protective ITPA genotype. The alleviation of ATP reduction by the hemolysis protective ITPA genotype is canceled by the adenylosuccinate synthase inhibitor 6-mercaptoethanol); Homo sapiens [Hitomi 2011]

Localisation:
- cytoplasm (expression in COS-7 cells); Homo sapiens [Sun 2005]
- cytosol; Dictyostelium discoideum [Wiesmuller 1991]

Source tissue:
- ADSS1 is undetectable in lung, liver, spleen, stomach, fat, lymph, kidney, and intestine; Sus scrofa [Li 2007]
- expression of ADSS2 gene is relatively constant in the prenatal period and remains constant at a relatively higher expression level in postnatal period; Sus scrofa [Li 2007]
- tissue distribution of L-isozyme and M-isozyme; Rattus norvegicus [Stayton 1983]
- blood; Homo sapiens [Zhang 2008]
- bone marrow (stromal cell, isoenzyme AdSS1); Homo sapiens [Sun 2005]
- brain; Rattus norvegicus [Stayton 1983]
- brain (low level); Sus scrofa [Li 2007]
- cardiac muscle (isoenzyme AdSS1); Homo sapiens [Sun 2005]
- erythrocyte; Homo sapiens [Hitomi 2011]
- heart; Rattus norvegicus, Oryctolagus cuniculus, Sus scrofa [Stayton 1983, Fischer 1978, Li 2007]
- heart (weak expression level of ADSS2 mRNA); Sus scrofa [Li 2007]
- kidney; Rattus norvegicus [Stayton 1983]
- kidney (high expression level of ADSS2 mRNA); Sus scrofa [Li 2007]
- large intestine (high expression level of ADSS2 mRNA); Sus scrofa [Li 2007]
- liver; Homo sapiens, Rattus norvegicus, Oryctolagus cuniculus [Stayton 1983, Fischer 1978, Matsuda 1977, Powell 1992]
- liver (high expression level of ADSS2 mRNA); Sus scrofa [Li 2007]
- lymph (high expression level of ADSS2 mRNA); Sus scrofa [Li 2007]
- muscle; Rattus norvegicus, Oryctolagus cuniculus, Mus musculus [Cooper 1986, Stayton 1983, Fischer 1978, Ogawa 1977, Spector 1976, Muirhead 1974, Iancu 2006]
- muscle (ADSS1 is predominantly expressed in the striated muscle tissue, ADSS1 is up-regulated significantly along with muscle growth); Sus scrofa [Li 2007]
- Novikoff ascites tumor cell; Rattus norvegicus [Stayton 1983]
- placenta; Homo sapiens [Stayton 1983, Van der Weyden 1974]
- skeletal muscle; Oryctolagus cuniculus [Fischer 1978, Muirhead 1974]
- skeletal muscle (isoenzyme AdSS1); Homo sapiens [Sun 2005]
- skeletal muscle (weak expression level of ADSS2 mRNA); Sus scrofa [Li 2007]
- SM-5 cell (adenylosuccinate synthetase expression is downregulated in SM-5 cells); Mus musculus [Honore 2008]
- SM-7 cell (adenylosuccinate synthetase expression is downregulated in SM-7 cells); Mus musculus [Honore 2008]
- small intestine (high expression level of ADSS2 mRNA); Sus scrofa [Li 2007]
- spleen; Rattus norvegicus [Stayton 1983]
- stomach (high expression level of ADSS2 mRNA); Sus scrofa [Li 2007]
- thymocyte; Mus musculus [Honore 2008]
- thymus lymphoma cell (adenylosuccinate synthetase expression is downregulated in thymic lymphoma cells); Mus musculus [Honore 2008]
- Yoshida ascites sarcoma cell; Rattus norvegicus [Stayton 1983, Matsuda 1980]

Variants:
- the activity of AMPsS in crude dialyzed cell extracts is 2times lower in the guaBDELTACBS mutant compared with the wild type strain; Escherichia coli [Pimkin 2008]
- C328D (the mutant shows reduced Km and increased turnover number for L-aspartate compared to the wild type protein); Plasmodium falciparum [Mehrotra 2012]
- C328D/C368D (the mutant shows reduced Km and turnover number for L-aspartate compared to the wild type protein); Plasmodium falciparum [Mehrotra 2012]
- C328S (the mutant exhibits no change in the aspartate Km value but reduced turnover number compared to the wild type protein); Plasmodium falciparum [Mehrotra 2012]
- C328S/C368S (the mutant shows a 4fold reduced Km for aspartate and reduced turnover number compared to the wild type protein); Plasmodium falciparum [Mehrotra 2012]
- C368S (the mutant exhibits a 1.7fold increase in the aspartate Km value compared to the wild type protein); Plasmodium falciparum [Mehrotra 2012]
- D13A (mutant enzyme D13A shows no measurable activity, mutant enzymes E14A and H41N exhibit 1% of the activity of the wild-type enzyme and 2-7fold increases in Km of substrates. The mutant enzyme K16Q has 34% of the activity of wild-type enzyme and Km values for substrates are virtually unchanged from those of the wild-type enzyme); Escherichia coli [Kang 1997]
- D21A (directed mutagenesis); Escherichia coli [Wang 1998]
- D231A (wild-type and mutant enzymes, R132K, R143L, and D231A exist as a mixture of monomers and dimers, with a majority of the enzyme in the monomeric state. In the presence of active site ligands, the wild-type enzyme exists almost exclusively as a dimer, whereas the mutant enzymes show only slightly decreased dissociation constants for the dimerization); Escherichia coli [Wang 1997a]
- D333E (mutant enzymes D333N, D333E, and D333Q show decreased turnover numbers and increased Km values for GTP. The three mutants each have higher affinity for XTP and ITP than does the wild-type enzyme); Escherichia coli [Kang 1994b]
- D333N (mutant enzymes D333N, D333E, and D333Q show decreased turnover numbers and increased Km values for GTP. The three mutants each have higher affinity for XTP and ITP than does the wild-type enzyme); Escherichia coli [Kang 1994b]
- D333Q (mutant enzymes D333N, D333E, and D333Q show decreased turnover numbers and increased Km values for GTP. The three mutants each have higher affinity for XTP and ITP than does the wild-type enzyme); Escherichia coli [Kang 1994b]
- E14A (mutant enzyme D13A shows no measurable activity, mutant enzymes E14A and H41N exhibit 1% of the activity of the wild-type enzyme and 2-7fold increases in Km of substrates. The mutant enzyme K16Q has 34% of the activity of wild-type enzyme and Km values for substrates are virtually unchanged from those of the wild-type enzyme); Escherichia coli [Kang 1997]
- G12V (replacement of Gly12, Gly15, or Gly17 with Val, or replacement of Lys18 with Arg, results in significant decrease in the kcat/Km values of the enzyme); Escherichia coli [Liu 1992]
- G15V (the secondary structure of the G15V mutant is significantly altered by GTP and IMP, whereas that of the wild-type enzyme is not changed, however the two enzymes exhibit similar secondary structures in the absence of substrates. K331L mutant enzyme shows a 27fold increased Km for GTP, and the K331R mutant a 20fold increased Km for GTP); Escherichia coli [Kang 1994a]
- G17V (replacement of Gly12, Gly15, or Gly17 with Val, or replacement of Lys18 with Arg, results in significant decrease in the kcat/Km values of the enzyme); Escherichia coli [Liu 1992]
- H41N (mutant enzyme D13A shows no measurable activity, mutant enzymes E14A and H41N exhibit 1% of the activity of the wild-type enzyme and 2-7fold increases in Km of substrates. The mutant enzyme K16Q has 34% of the activity of wild-type enzyme and Km values for substrates are virtually unchanged from those of the wild-type enzyme); Escherichia coli [Kang 1997]
- H41N (site-directed mutagenesis); Escherichia coli [Honzatko 1999c]
- K16Q (site-directed mutagenesis); Escherichia coli [Honzatko 1999c]
- K331l (the secondary structure of the G15V mutant is significantly altered by GTP and IMP, whereas that of the wild-type enzyme is not changed, however the two enzymes exhibit similar secondary structures in the absence of substrates. K331L mutant enzyme shows a 27fold increased Km for GTP, and the K331R mutant a 20fold increased Km for GTP); Escherichia coli [Kang 1994a]
- K331R (the secondary structure of the G15V mutant is significantly altered by GTP and IMP, whereas that of the wild-type enzyme is not changed, however the two enzymes exhibit similar secondary structures in the absence of substrates. K331L mutant enzyme shows a 27fold increased Km for GTP, and the K331R mutant a 20fold increased Km for GTP); Escherichia coli [Kang 1994a]
- K62L (increase in Km values for IMP, GTP and aspartate, respectively); Plasmodium falciparum [Mehrotra 2010]
- L18R (replacement of Gly12, Gly15, or Gly17 with Val, or replacement of Lys18 with Arg, results in significant decrease in the kcat/Km values of the enzyme); Escherichia coli [Liu 1992]
- L228A (mutant enzymes L228A and S240A exhibit modest changes in their initial rate kinetics relative to the wild-type enzyme. The mutant enzymes Q224M and Q224E exhibit no significant change in Km values for GTP and Asp and modest change in Km values for IMP relative to the wild-type enzyme. The mutant Q224E shows an optimum pH at 6.2, which is 1.5 units lower than that of the wild-type enzyme. Mutant Q34E exhibits a 60fold decrease in turnover number compared with that of the wild-type enzyme); Escherichia coli [Wang 1997b]
- N38A (directed mutagenesis); Escherichia coli [Wang 1998]
- N38A (site-directed mutagenesis); Escherichia coli [Honzatko 1999c]
- N38D (directed mutagenesis); Escherichia coli [Wang 1998]
- N38E (directed mutagenesis); Escherichia coli [Wang 1998]
- N429V (increase in Km values for IMP, GTP and aspartate, respectively, along with a 5 fold drop in the kcat value); Plasmodium falciparum [Mehrotra 2010]
- P242N (about 50% of wild-type activity. Mutant partially reduces the flux towards AMP derived from IMP and increases the riboflavin synthesis precursor GTP); Bacillus subtilis [Wang 2016]
- Q224M (mutant enzymes L228A and S240A exhibit modest changes in their initial rate kinetics relative to the wild-type enzyme. The mutant enzymes Q224M and Q224E exhibit no significant change in Km values for GTP and Asp and modest change in Km values for IMP relative to the wild-type enzyme. The mutant Q224E shows an optimum pH at 6.2, which is 1.5 units lower than that of the wild-type enzyme. Mutant Q34E exhibits a 60fold decrease in turnover number compared with that of the wild-type enzyme); Escherichia coli [Wang 1997b]
- Q34E (mutant enzymes L228A and S240A exhibit modest changes in their initial rate kinetics relative to the wild-type enzyme. The mutant enzymes Q224M and Q224E exhibit no significant change in Km values for GTP and Asp and modest change in Km values for IMP relative to the wild-type enzyme. The mutant Q224E shows an optimum pH at 6.2, which is 1.5 units lower than that of the wild-type enzyme. Mutant Q34E exhibits a 60fold decrease in turnover number compared with that of the wild-type enzyme); Escherichia coli [Wang 1997b]
- R132L (wild-type and mutant enzymes, R132K, R143L, and D231A exist as a mixture of monomers and dimers, with a majority of the enzyme in the monomeric state. In the presence of active site ligands, the wild-type enzyme exists almost exclusively as a dimer, whereas the mutant enzymes show only slightly decreased dissociation constants for the dimerization); Escherichia coli [Wang 1997a]
- R143K (site-directed mutagenesis); Escherichia coli [Honzatko 1999a]
- R143L (although the mutants R143L and D13A have low or no activity independently, when they are mixed, a significant amount of activity is obtained. These results indicate that the subunits exchange with each other to form heterodimers with a single viable active site); Escherichia coli [Kang 1996]
- R143L (mutant enzyme R143L with no change in catalytic constant or Km for Asp, but significantly impaired nucleotide binding, 60fold increased Km for IMP and 10fold increased Km for GTP); Escherichia coli [Moe 1996]
- R143L (site-directed mutagenesis); Escherichia coli [Honzatko 1999a, Honzatko 1999c]
- R147L (mutant R147L shows increased Km for IMP and GTP relative to the wild-type enzyme, Km for Asp exhibits a modest decrease); Escherichia coli [Dong 1991]
- R155A (residue influences both ligand binding and catalysis); Plasmodium falciparum [Mehrotra 2010]
- R155A/G146R (unlike dimeric wild-type, mainly monomeric. Inactive); Plasmodium falciparum [Mehrotra 2010]
- R155K (residue influences both ligand binding and catalysis); Plasmodium falciparum [Mehrotra 2010]
- R155L (residue influences both ligand binding and catalysis); Plasmodium falciparum [Mehrotra 2010]
- R303L (mutant enzymes R303L, R304L, and R305L exhibit a 50-200fold increase in their Km values for Asp relative to the wild-type enzyme. The Km values for GTP and IMP are comparable); Escherichia coli [Wang 1995]
- R303L (site-directed mutagenesis); Escherichia coli [Honzatko 1999a, Honzatko 1999c]
- R304L (mutant enzymes R303L, R304L, and R305L exhibit a 50-200fold increase in their Km values for Asp relative to the wild-type enzyme. The Km values for GTP and IMP are comparable); Escherichia coli [Wang 1995]
- R304L (site-directed mutagenesis); Escherichia coli [Honzatko 1999a]
- R305L (mutant enzymes R303L, R304L, and R305L exhibit a 50-200fold increase in their Km values for Asp relative to the wild-type enzyme. The Km values for GTP and IMP are comparable); Escherichia coli [Wang 1995]
- R305L (site-directed mutagenesis); Escherichia coli [Honzatko 1999a]
- R419L (directed mutagenesis); Escherichia coli [Wang 1998]
- S240A (mutant enzymes L228A and S240A exhibit modest changes in their initial rate kinetics relative to the wild-type enzyme. The mutant enzymes Q224M and Q224E exhibit no significant change in Km values for GTP and Asp and modest change in Km values for IMP relative to the wild-type enzyme. The mutant Q224E shows an optimum pH at 6.2, which is 1.5 units lower than that of the wild-type enzyme. Mutant Q34E exhibits a 60fold decrease in turnover number compared with that of the wild-type enzyme); Escherichia coli [Wang 1997b]
- S240E (mutant enzymes L228A and S240A exhibit modest changes in their initial rate kinetics relative to the wild-type enzyme. The mutant enzymes Q224M and Q224E exhibit no significant change in Km values for GTP and Asp and modest change in Km values for IMP relative to the wild-type enzyme. The mutant Q224E shows an optimum pH at 6.2, which is 1.5 units lower than that of the wild-type enzyme. Mutant Q34E exhibits a 60fold decrease in turnover number compared with that of the wild-type enzyme); Escherichia coli [Wang 1997b]
- T128A (site-directed mutagenesis); Escherichia coli [Gorrell 2002]
- T129A (site-directed mutagenesis); Escherichia coli [Gorrell 2002]
- T300A (site-directed mutagenesis); Escherichia coli [Gorrell 2002]
- T301A (site-directed mutagenesis); Escherichia coli [Gorrell 2002]
- T307V (increase in Km values for IMP, GTP and aspartate, respectively); Plasmodium falciparum [Mehrotra 2010]
- T42A (directed mutagenesis); Escherichia coli [Wang 1998]
- V273A (site-directed mutagenesis); Escherichia coli [Gorrell 2002]
- V273N (site-directed mutagenesis); Escherichia coli [Gorrell 2002]
- V273T (site-directed mutagenesis); Escherichia coli [Gorrell 2002]

Subunits:
- conserved arginine residue R155 is involved in dimer crosstalk and interacts with IMP in the active site of the symmetry related subunit; Plasmodium falciparum [Mehrotra 2010]
- dimer; Escherichia coli, Saccharomyces cerevisiae, Plasmodium falciparum [Honzatko 1999c, Ryzhova 1998, Hou 2002, Eaazhisai 2004]
- dimer (1 * 80000, the enzyme mainly exists as dimer in solution, SDS-PAGE); Pyrococcus horikoshii [Wang 2011]
- dimer (2 * 37855, MALDI mass spectrometric analysis, equilibrium mixture of dimers and tetramers with the tetramer being the catalytically active form. The tetramer dissociates into dimers with a minor increase in ionic strength of the buffer, while the dimer is extremely stable and does not dissociate even at 1.2 M NaCl); Methanocaldococcus jannaschii [Mehrotra 2007]
- dimer (2 * 44000-46000, SDS-PAGE, liver); Oryctolagus cuniculus [Fischer 1978]
- dimer (2 * 47000, SDS-PAGE); Saccharomyces cerevisiae [Lipps 1999]
- dimer (2 * 47000, sedimentation equilibrium analysis in presence of 6 M guanidine-HCl); Rattus norvegicus [Matsuda 1980]
- dimer (2 * 48000, SDS-PAGE); Escherichia coli [Bass 1987]
- dimer (2 * 50000, SDS-PAGE, recombinant enzyme); Mus musculus [Borza 2003]
- dimer (2 * 50000, calculated, wild-type); Plasmodium falciparum [Mehrotra 2010]
- dimer (2 * 50000, recombinant protein, SDS-PAGE); Plasmodium falciparum [Jayalakshmi 2002]
- dimer (2 * 52000, SDS-PAGE); Rattus norvegicus [Ogawa 1977]
- dimer (2 * 53000-54000, heart, skeletal muscle, SDS-PAGE); Oryctolagus cuniculus [Fischer 1978]
- dimer (2 * 54000, SDS-PAGE); Azotobacter vinelandii [Markham 1977]
- dimer (2 * 79000, gel filtration, AdSS exhibits dimer-tetramer equilibrium with the equilibrium shifting towards the dimer in the presence of 100 mM NaCl); Methanocaldococcus jannaschii [Mehrotra 2008]
- homodimer; Escherichia coli [Gorrell 2002]
- homodimer (2 * 46000, SDS-PAGE); Cryptococcus neoformans [Blundell 2013]
- homodimer (2 * 46600); Escherichia coli [Honzatko 1999a]
- homodimer (2 * 50000, SDS-PAGE); Plasmodium falciparum [Mehrotra 2012]
- homodimer (2 * 55000); Triticum aestivum, Arabidopsis thaliana [Prade 2000]
- monomer (1 * 47933, calculation from amino acid sequence); Zea mays [Walters 1997]
- monomer (1 * 48000, SDS-PAGE); Zea mays [Walters 1997]
- tetramer (4 * 37855, MALDI mass spectrometric analysis, equilibrium mixture of dimers and tetramers with the tetramer being the catalytically active form. The tetramer dissociates into dimers with a minor increase in ionic strength of the buffer, while the dimer is extremely stable and does not dissociate even at 1.2 M NaCl); Methanocaldococcus jannaschii [Mehrotra 2007]
- tetramer (4 * 38000, gel filtration and dynamic light scattering, AdSS exhibits dimer-tetramer equilibrium with the equilibrium shifting towards the dimer in the presence of 100 mM NaCl); Methanocaldococcus jannaschii [Mehrotra 2008]

Molecular weight:
- 100000 Da (calculated from amino acid sequence); Plasmodium falciparum [Mehrotra 2012]
- 100700 Da (predicted from amino acid sequence, AdSS2); Mus musculus [Borza 2003]
- 101100 Da (predicted from amino acid sequence, AdSS1); Mus musculus [Borza 2003]
- 102000 Da (Yoshida sarcoma ascites tumor cells, sedimentation equilibrium analysis); Rattus norvegicus [Matsuda 1980]
- 104000 Da (sedimentation equilibrium analysis); Rattus norvegicus [Ogawa 1977]
- 105000 Da (gel filtration); Plasmodium falciparum [Jayalakshmi 2002]
- 109000 Da (gel filtration, in the absence of denaturant AdSS elutes as a single peak corresponding to a molecular mass of 109000 Da, which is indicative of dimer-tetramer equilibrium); Methanocaldococcus jannaschii [Mehrotra 2008]
- 110000 Da (gel filtration); Azotobacter vinelandii [Markham 1977]
- 141000 Da (HPLC gel filtration); Escherichia coli [Bass 1987]
- 160000 Da (gel filtration, in 20 mM Tris-HCl, pH 7.4); Methanocaldococcus jannaschii [Mehrotra 2008]
- 250000 Da (gel filtration); Leishmania donovani [Spector 1979]
- 37855 Da (2 * 37855, MALDI mass spectrometric analysis, equilibrium mixture of dimers and tetramers with the tetramer being the catalytically active form. The tetramer dissociates into dimers with a minor increase in ionic strength of the buffer, while the dimer is extremely stable and does not dissociate even at 1.2 M NaCl); Methanocaldococcus jannaschii [Mehrotra 2007]
- 37855 Da (4 * 37855, MALDI mass spectrometric analysis, equilibrium mixture of dimers and tetramers with the tetramer being the catalytically active form. The tetramer dissociates into dimers with a minor increase in ionic strength of the buffer, while the dimer is extremely stable and does not dissociate even at 1.2 M NaCl); Methanocaldococcus jannaschii [Mehrotra 2007]
- 38000 Da (4 * 38000, gel filtration and dynamic light scattering, AdSS exhibits dimer-tetramer equilibrium with the equilibrium shifting towards the dimer in the presence of 100 mM NaCl); Methanocaldococcus jannaschii [Mehrotra 2008]
- 45190 Da (calculated from amino acid sequence); Mus musculus [Honore 2008]
- 46000 Da (2 * 46000, SDS-PAGE); Cryptococcus neoformans [Blundell 2013]
- 46600 Da (2 * 46600); Escherichia coli [Honzatko 1999a]
- 47000 Da (2 * 47000, sedimentation equilibrium analysis in presence of 6 M guanidine-HCl); Rattus norvegicus [Matsuda 1980]
- 47000 Da (SDS-PAGE); Saccharomyces cerevisiae [Lipps 1999]
- 47933 Da (1 * 47933, calculation from amino acid sequence); Zea mays [Walters 1997]
- 48000 Da (1 * 48000, SDS-PAGE); Zea mays [Walters 1997]
- 48000 Da (2 * 48000, SDS-PAGE); Escherichia coli [Bass 1987]
- 48000 Da (SDS-PAGE); Escherichia coli [Wang 1998]
- 48000 Da (gel filtration, mutant R155A/G146R, plus small peak of dimeric enzyme); Plasmodium falciparum [Mehrotra 2010]
- 48000 Da (theoretical molecular mass); Saccharomyces cerevisiae [Lipps 1999]
- 50000 Da (2 * 50000, SDS-PAGE); Plasmodium falciparum [Mehrotra 2012]
- 50000 Da (2 * 50000, SDS-PAGE, recombinant enzyme); Mus musculus [Borza 2003]
- 50000 Da (2 * 50000, calculated, wild-type); Plasmodium falciparum [Mehrotra 2010]
- 50000 Da (2 * 50000, recombinant protein, SDS-PAGE); Plasmodium falciparum [Jayalakshmi 2002]
- 50000 Da (gel filtration); Zea mays [Walters 1997]
- 52000 Da (2 * 52000, SDS-PAGE); Rattus norvegicus [Ogawa 1977]
- 54000 Da (2 * 54000, SDS-PAGE); Azotobacter vinelandii [Markham 1977]
- 55000 Da (2 * 55000); Triticum aestivum, Arabidopsis thaliana [Prade 2000]
- 55000-60000 Da (liver and Novikoff ascites cells); Rattus norvegicus [Stayton 1983]
- 77000 Da (gel filtration); Saccharomyces cerevisiae [Lipps 1999]
- 79000 Da (2 * 79000, gel filtration, AdSS exhibits dimer-tetramer equilibrium with the equilibrium shifting towards the dimer in the presence of 100 mM NaCl); Methanocaldococcus jannaschii [Mehrotra 2008]
- 80000 Da (1 * 80000, the enzyme mainly exists as dimer in solution, SDS-PAGE); Pyrococcus horikoshii [Wang 2011]
- 86000 Da (equilibrium sedimentation ultracentrifugation, AdSS1); Mus musculus [Borza 2003]
- 89000 Da (gel filtration); Plasmodium falciparum [Mehrotra 2012]
- 90000-105000 Da (skeletal muscle, heart, liver, gel filtration); Oryctolagus cuniculus [Fischer 1978]
- 90700 Da (equilibrium sedimentation ultracentrifugation, AdSS2); Mus musculus [Borza 2003]
- 92000 Da (gel filtration, wild-type and mutants N429V, K62L, T307V, R155V, R155K, R155A); Plasmodium falciparum [Mehrotra 2010]
- 96000 Da; Escherichia coli [Serra 1988]

References:
[Serra 1988] Serra, M.A.; Bass, M.B.; Fromm, H.J.; Honzatko, R.B. Preliminary X-ray crystallographic study of adenylosuccinate synthetase from Escherichia coli (1988), J. Mol. Biol., 200, 753-754.
[Bass 1987] Bass, M.B.; Fromm, H.J.; Stayton, M.M. Overproduction, purification, and characterization of adenylosuccinate synthetase from Escherichia coli (1987), Arch. Biochem. Biophys., 256, 335-342.
[Cooper 1986] Cooper, B.F.; Fromm, H.J.; Rudolph, F.B. Isotope exchange at equilibrium studies with rat muscle adenylosauccinate synthetase (1986), Biochemistry, 25, 7323-7327.
[Jahngen 1984] Jahngen, E.G.E.; Rossomando, E.F. Adenylosuccinate synthetase from Dictyostelium discoideum: effects of hadacidin analogs and binding of [14C]hadacidin (1984), Arch. Biochem. Biophys., 229, 145-154.
[Stayton 1983] Stayton, M.M.; Rudolph, F.B.; Fromm, H.J. Regulation, genetics, and properties of adenylosuccinate synthetase (1983), Curr. Top. Cell. Regul., 22, 103-141.
[Matsuda 1980] Matsuda, Y.; Shimura, K.; Shiraki, H.; Nakagawa, H. Purification and properties of adenylosuccinate synthetase from Yoshida sarcoma ascites tumor cells (1980), Biochim. Biophys. Acta, 616, 340-350.
[Spector 1979] Spector, T.; Jones, T.E.; Elion, G.B. Specificity of adenylosuccinate synthetase and adenylosuccinate lyase from Leishmania donovani. Selective amination of an antiprotozoal agent (1979), J. Biol. Chem., 254, 8422-8426.
[Fischer 1978] Fischer, H.E.; Muirhead, K.M.; Bishop, S.H. Adenylosuccinate synthetase (rabbit muscle, heart, and liver) (1978), Methods Enzymol., 51, 207-213.
[Markham 1977] Markham, G.D.; Reed, G.H. Adenylosuccinate synthetase from Azotobacter vinelandii: purification, properties and steady-state kinetics (1977), Arch. Biochem. Biophys., 184, 24-35.
[Matsuda 1977] Matsuda, Y.; Ogawa, H.; Fukutome, S.; Shiraki, H.; Nakagawa, H. Adenylosuccinate synthetase in rat liver: the existence of two types and their regulatory roles (1977), Biochem. Biophys. Res. Commun., 78, 766-771.
[Ogawa 1977] Ogawa, H.; Shiraki, H.; Matsuda, Y.; Kakiuchi, K.; Nakagawa, H. Purification, crystallization, and properties of adenylosuccinate synthetase from rat skeletal muscle (1977), J. Biochem., 81, 859-869.
[Spector 1976] Spector, T.; Miller, R.L. Mammalian adenylosuccinate synthetase. Nucleotide monophosphate substrates and inhibitors (1976), Biochim. Biophys. Acta, 445, 509-517.
[Van der Weyden 1974] Van der Weyden, M.B.; Kelly, W.N. Human adenylosuccinate synthetase. Partial purification, kinetic and regulatory properties of the enzyme from placenta (1974), J. Biol. Chem., 249, 7282-7289.
[Muirhead 1974] Muirhead, K.M.; Bishop, S.H. Purification of adenylosuccinate synthetase from rabbit skeletal muscle (1974), J. Biol. Chem., 249, 459-464.
[Wiesmuller 1991] Wiesmuller, L.; Wittbrodt, J.; Noegel, A.A.; Schleicher, M. Purification and cDNA-derived sequence of adenylosuccinate synthetase from Dictyostelium discoideum (1991), J. Biol. Chem., 266, 2480-2485.
[Moe 1996] Moe, O.A.; Baker-Malcolm, J.F.; Wang, W.; Kang, C.; Fromm, H.J.; Colman, R.F. Involvement of arginine 143 in nucleotide substrate binding at the active site of adenylosuccinate synthetase from Escherichia coli (1996), Biochemistry, 35, 9024-9033.
[Kang 1994a] Kang, C.; Fromm, H.J. Characterization of the putative GTP-binding site residues of Escherichia coli adenylosuccinate synthetase by site-directed mutagenesis (1994), Arch. Biochem. Biophys., 310, 475-480.
[Kang 1997] Kang, C.; Sun, N.; Poland, B.W.; Gorrell, A.; Honzatko, R.B.; Fromm, H.J. Residues essential for catalysis and stability of the active site of Escherichia coli adenylosuccinate synthetase as revealed by directed mutation and kinetics (1997), J. Biol. Chem., 272, 11881-11885.
[Dong 1991] Dong, Q.; Liu, F.; Myers, A.M.; Fromm, H.J. Evidence for an arginine residue as the substrate binding site of Escherichia coli adenylosuccinate synthetase as studied by chemical modification and site-directed mutagenesis (1991), J. Biol. Chem., 266, 12228-12233.
[Kang 1994b] Kang, C.; Sun, N.; Honzatko, R.B.; Fromm, H.J. Replacement of Asp333 with Asn by site-directed mutagenesis changes the substrate specificity of Escherichia coli adenylosuccinate synthetase from guanosine 5'-triphosphate to xanthosine 5'-triphosphate (1994), J. Biol. Chem., 269, 24046-24049.
[Kang 1996] Kang, C.; Kim, S.; Fromm, H.J. Subunit complementation of Escherichia coli adenylosuccinate synthetase (1996), J. Biol. Chem., 271, 29722-29728.
[Wang 1995] Wang, W.; Poland, B.W.; Honzatko, R.B.; Fromm, H.J. Identification of arginine residues in the putative L-aspartate binding site of Escherichia coli adenylosuccinate synthetase (1995), J. Biol. Chem., 270, 13160-13168.
[Wang 1997a] Wang, W.; Gorrell, A.; Honzatko, R.B.; Fromm, H.J. A study of Escherichia coli adenylosuccinate synthetase association states and the interface residues of the homodimer (1997), J. Biol. Chem., 272, 7078-7084.
[Wang 1997b] Wang, W.; Hou, Z.; Honzatko, R.B.; Fromm, H.J. Relationship of the conserved residues in the IMP binding site to substrate recognition and catalysis in Escherichia coli adenylosuccinate synthetase (1997), J. Biol. Chem., 272, 16911-16916.
[Liu 1992] Liu, F.; Dong, Q.; Fromm, H.J. Site-directed mutagenesis of the phosphate-binding consensus sequence in Escherichia coli adenylosuccinate synthetase (1992), J. Biol. Chem., 267, 2388-2392.
[Powell 1992] Powell, S.M.; Zalkin, H.; Dixon, J.E. Cloning and characterization of the cDNA encoding human adenylosuccinate synthetase (1992), FEBS Lett., 303, 4-10.
[Walters 1997] Walters, E.W.; Lee, S.F.; Niderman, T.; Bernasconi, P.; Subramanian, M.V.; Siehl, D.L. Adenylosuccinate synthetase from maize. Purification, properties, and mechanism of inhibition by 5'-phosphohydantocidin (1997), Plant Physiol., 114, 549-555.
[Honzatko 1999a] Honzatko, R.B.; Stayton, M.M.; Fromm, H.J. Adenylosuccinate synthetase: Recent developments (1999), Adv. Enzymol. Relat. Areas Mol. Biol., 73, 57-102.
[Honzatko 1999c] Honzatko, R.B.; Fromm, H.J. Structure-function studies of adenylosuccinate synthetase from Escherichia coli (1999), Arch. Biochem. Biophys., 370, 1-8.
[Lipps 1999] Lipps, G.; Krauss, G. Adenylosuccinate synthase from Saccharomyces cerevisiae: homologous overexpression, purification and characterization of the recombinant protein (1999), Biochem. J., 341, 537-543.
[Ryzhova 1998] Ryzhova, T.A.; Andreichuk, Y.V.; Domkin, V.D. Adenylosuccinate synthetase of the yeast Saccharomyces cerevisiae: purification and properties (1998), Biochemistry, 63, 650-656.
[Wang 1998] Wang, W.; Gorrell, A.; Hou, Z.; Honzatko, R.B.; Fromm, H.J. Ambiguities in mapping the active site of a conformationally dynamic enzyme by directed mutation. Role of dynamics in structure-function correlations in Escherichia coli adenylosuccinate synthetase (1998), J. Biol. Chem., 273, 16000-16004.
[Hou 2002] Hou, Z.; Wang, W.; Fromm, H.J.; Honzatko, R.B. IMP alone organizes the active site of adenylosuccinate synthetase from Escherichia coli (2002), J. Biol. Chem., 277, 5970-5976.
[Gorrell 2002] Gorrell, A.; Wang, W.; Underbakke, E.; Hou, Z.; Honzatko, R.B.; Fromm, H.J. Determinants of L-L-aspartate and IMP recognition in Escherichia coli adenylosuccinate synthetase (2002), J. Biol. Chem., 277, 8817-8821.
[Borza 2003] Borza, T.; Iancu, C.V.; Pike, E.; Honzatko, R.B.; Fromm, H.J. Variations in the response of mouse isozymes of adenylosuccinate synthetase to inhibitors of physiological relevance (2003), J. Biol. Chem., 278, 6673-6679.
[Prade 2000] Prade, L.; Cowan-Jacob, S.W.; Chemla, P.; Potter, S.; Ward, E.; Fonne-Pfister, R. Structures of adenylosuccinate synthetase from Triticum aestivum and Arabidopsis thaliana (2000), J. Mol. Biol., 296, 569-577.
[Eaazhisai 2004] Eaazhisai, K.; Jayalakshmi, R.; Gayathri, P.; Anand, R.P.; Sumathy, K.; Balaram, H.; Murthy, M.R. Crystal structure of fully ligated adenylosuccinate synthetase from Plasmodium falciparum (2004), J. Mol. Biol., 335, 1251-1264.
[Jayalakshmi 2002] Jayalakshmi, R.; Sumathy, K.; Balaram, H. Purification and characterization of recombinant Plasmodium falciparum adenylosuccinate synthetase expressed in Escherichia coli (2002), Protein Expr. Purif., 25, 65-72.
[Sun 2005] Sun, H.; Li, N.; Wang, X.; Chen, T.; Shi, L.; Zhang, L.; Wang, J.; Wan, T.; Cao, X. Molecular cloning and characterization of a novel muscle adenylosuccinate synthetase, AdSSL1, from human bone marrow stromal cells (2005), Mol. Cell. Biochem., 269, 85-94.
[Iancu 2006] Iancu, C.V.; Zhou, Y.; Borza, T.; Fromm, H.J.; Honzatko, R.B. Cavitation as a mechanism of substrate discrimination by adenylosuccinate synthetases (2006), Biochemistry, 45, 11703-11711.
[Li 2007] Li, X.; Zhu, Z.; Mo, D.; Wang, H.; Yang, S.; Zhao, S.; Li, K. Comparative molecular characterization of ADSS1 and ADSS2 genes in pig (Sus scrofa) (2007), Comp. Biochem. Physiol. B, 147B, 271-277.
[Pimkin 2008] Pimkin, M.; Markham, G.D. The CBS subdomain of inosine 5-monophosphate dehydrogenase regulates purine nucleotide turnover (2008), Mol. Microbiol., 68, 342-359.
[Zhang 2008] Zhang, F.; Sham, P.C.; Fan, H.; Xu, Y.; Huang, X.; So, H.; Song, Y.; Liu, P. An association study of ADSS gene polymorphisms with schizophrenia (2008), Behav. Brain Funct., 4, 39.
[Mehrotra 2008] Mehrotra, S.; Balaram, H. Methanocaldococcus jannaschii adenylosuccinate synthetase: Studies on temperature dependence of catalytic activity and structural stability (2008), Biochim. Biophys. Acta, 1784, 2019-2028.
[Honore 2008] Honore, B.; Buus, S.; Claesson, M.H. Identification of differentially expressed proteins in spontaneous thymic lymphomas from knockout mice with deletion of p53 (2008), Proteome Sci., 6, 18.
[Miller 2009] Miller, J.C.; Blake, D.C.; Herzog, C.R. Adenylosuccinate synthetase 1 gene is a novel target of deletion in lung adenocarcinoma (2009), Mol. Carcinog., 48, 1116-1122.
[Mehrotra 2010] Mehrotra, S.; Mylarappa, B.N.; Iyengar, P.; Balaram, H. Studies on active site mutants of P. falciparum adenylosuccinate synthetase: insights into enzyme catalysis and activation (2010), Biochim. Biophys. Acta, 1804, 1996-2002.
[Hitomi 2011] Hitomi, Y.; Cirulli, E.T.; Fellay, J.; McHutchison, J.G.; Thompson, A.J.; Gumbs, C.E.; Shianna, K.V.; Urban, T.J.; Goldstein, D.B. Inosine triphosphate protects against ribavirin-induced adenosine triphosphate loss by adenylosuccinate synthase function (2011), Gastroenterology, 140, 1314-1321.
[Wang 2011] Wang, X.; Akasaka, R.; Takemoto, C.; Morita, S.; Yamaguchi, M.; Terada, T.; Shirozu, M.; Yokoyama, S.; Chen, S.; Si, S.; Xie, Y. Overexpression, purification, crystallization and preliminary crystallographic studies of a hyperthermophilic adenylosuccinate synthetase from Pyrococcus horikoshii OT3 (2011), Acta Crystallogr. Sect. F, 67, 1551-1555.
[Blundell 2013] Blundell, R.D.; Williams, S.J.; Morrow, C.A.; Ericsson, D.J.; Kobe, B.; Fraser, J.A. Purification, crystallization and preliminary X-ray analysis of adenylosuccinate synthetase from the fungal pathogen Cryptococcus neoformans (2013), Acta Crystallogr. Sect. F, 69, 1033-1036.
[Mehrotra 2007] Mehrotra, S.; Balaram, H. Kinetic characterization of adenylosuccinate synthetase from the thermophilic archaea Methanocaldococcus jannaschii (2007), Biochemistry, 46, 12821-12832.
[Mehrotra 2012] Mehrotra, S.; B Ningappa, M.; Raman, J.; Anand, R.P.; Balaram, H. Mutational analysis of cysteine 328 and cysteine 368 at the interface of Plasmodium falciparum adenylosuccinate synthetase (2012), Biochim. Biophys. Acta, 1824, 589-597.
[Stuer-Lauridsen 1998] Stuer-Lauridsen, B.; Nygaard, P. Purine salvage in two halophilic archaea: characterization of salvage pathways and isolation of mutants resistant to purine analogs (1998), J. Bacteriol., 180, 457-463.
[Nomura 2014] Nomura, Y.; Nozawa, A.; Tozawa, Y. Biochemical analyses of ppGpp effect on adenylosuccinate synthetases, key enzymes in purine biosynthesis in rice (2014), Biosci. Biotechnol. Biochem., 78, 1022-1025 .
[Wang 2016] Wang, X.; Wang, G.; Li, X.; Fu, J.; Chen, T.; Wang, Z.; Zhao, X. Directed evolution of adenylosuccinate synthetase from Bacillus subtilis and its application in metabolic engineering (2016), J. Biotechnol., 231, 115-121 .